Causal activity model. Organism: Schizosaccharomyces pombe, Schizosaccharomyces pombe 972h-.

1. ATP:3'-cytidine-cytidine-tRNA adenylyltransferase activity, enabled by cca2 [GO_REF:0000033, PMID 30528393]
   occurs in: mitochondrial matrix [GO_REF:0000111]
   part of: mitochondrial tRNA 3'-end processing [GO_REF:0000033, PMID 30528393]
   is constitutively upstream of step 5 (slm3 tRNA-uridine 2-sulfurtransferase activity) [GO_REF:0000033, PMID 30528393]; step 2 (trm5 tRNA (guanine(37)-N1)-methyltransferase activity) [GO_REF:0000033, PMID 30528393]
2. tRNA (guanine(37)-N1)-methyltransferase activity, enabled by trm5 [GO_REF:0000024]
   occurs in: mitochondrial matrix [GO_REF:0000033]
   part of: tRNA N1-guanine methylation [GO_REF:0000033]
   is constitutively upstream of step 7 (msk1 lysine-tRNA ligase activity) [GO_REF:0000024]
   provides input for step 7 (msk1 lysine-tRNA ligase activity) [GO_REF:0000024]
3. GTPase activity, enabled by mss1 [GO_REF:0000002]
   occurs in: mitochondrial matrix [GO_REF:0000111]
   part of: mitochondrial tRNA wobble uridine modification [GO_REF:0000024]
   directly positively regulates (+) step 6 (ips1 tRNA 5-taurinomethyluridine synthase activity)
4. cysteine desulfurase activity, enabled by nfs1 [GO_REF:0000024, GO_REF:0000033]
   occurs in: mitochondrial matrix [GO_REF:0000024]
   part of: mitochondrial tRNA wobble position uridine thiolation [GO_REF:0000111]
   provides input for step 5 (slm3 tRNA-uridine 2-sulfurtransferase activity) [GO_REF:0000024, GO_REF:0000033]
5. tRNA-uridine 2-sulfurtransferase activity, enabled by slm3 [GO_REF:0000051]
   occurs in: mitochondrial matrix [GO_REF:0000111]
   part of: mitochondrial tRNA wobble position uridine thiolation [GO_REF:0000024]
   provides input for step 6 (ips1 tRNA 5-taurinomethyluridine synthase activity) [GO_REF:0000051]
6. tRNA 5-taurinomethyluridine synthase activity, enabled by ips1 [GO_REF:0000024]
   occurs in: mitochondrial matrix [GO_REF:0000036]
   part of: mitochondrial tRNA wobble uridine modification [GO_REF:0000033]
   is constitutively upstream of ACA codon-amino acid adaptor activity; step 7 (msk1 lysine-tRNA ligase activity) [GO_REF:0000003]
7. lysine-tRNA ligase activity, enabled by msk1 [GO_REF:0000033]
   input: SPMITTRNALYS.01; L-lysinium(1+) (located in mitochondrial matrix) [GO_REF:0000033]
   occurs in: mitochondrial matrix [GO_REF:0000111]
   part of: tRNA aminoacylation for protein translation [GO_REF:0000033]
   provides input for step 8 (tuf1 protein-macromolecule adaptor activity) [GO_REF:0000033]
8. protein-macromolecule adaptor activity, enabled by tuf1 [PMID 28132884]
   input: alpha-aminoacyl-tRNA; mitochondrial small ribosomal subunit
   occurs in: mitochondrial matrix [GO_REF:0000024]
   part of: mitochondrial translational elongation [GO_REF:0000033, PMID 15695360]

Gene products: SPMITTRNALYS.01, cca2, ips1, msk1, mss1, nfs1, slm3, trm5, tuf1

Model: mitochondrial tRNA modification (GO:0070900 ) lysine